EC 3.2.1.39: glucan endo-1,3-beta-D-glucosidase (BRENDA) (part 6 of 9)
Reaction: hydrolysis of (1->3)-beta-D-glucosidic linkages in (1->3)-beta-D-glucans

Protein in Streptomyces sp. 9X166: studied in [Sakdapetsiri 2016]
Substrates and products in Streptomyces sp. 9X166: avicel + H2O -> ? (85.92% activity compared to laminarin) [Sakdapetsiri 2016]; barley beta-glucan + H2O -> ? [Sakdapetsiri 2016]; carboxymethyl cellulose + H2O -> ? (49.56% activity compared to laminarin) [Sakdapetsiri 2016]; cellobiose + H2O -> 2 D-glucose (0.61% activity compared to laminarin) [Sakdapetsiri 2016]; cellohexaose + H2O -> cellobiose + cellotriose + cellotetraose [Sakdapetsiri 2016]; cellopentaose + H2O -> cellobiose + cellotriose [Sakdapetsiri 2016]; cellotetraose + H2O -> 2 cellobiose [Sakdapetsiri 2016]; cellotriose + H2O -> cellobiose + D-glucose [Sakdapetsiri 2016]; cellulose + H2O -> ? (80.55% activity compared to laminarin) [Sakdapetsiri 2016]; curdlan + H2O -> ? (54.6% activity compared to laminarin) [Sakdapetsiri 2016]; gentiobiose + H2O -> ? (0.61% activity compared to laminarin) [Sakdapetsiri 2016]; laminaribiose + H2O -> ? (39.24% activity compared to laminarin) [Sakdapetsiri 2016]; laminarin + H2O -> ? (best substrate, 100% activity) [Sakdapetsiri 2016]; sophorose + H2O -> ? (0.11% activity compared to laminarin) [Sakdapetsiri 2016]
Source tissue in Streptomyces sp. 9X166: mycelium [Sakdapetsiri 2016]
Subunits in Streptomyces sp. 9X166: monomer (1 * 99000, recombinant enzyme, SDS-PAGE) [Sakdapetsiri 2016]
Molecular weight in Streptomyces sp. 9X166: 80000 Da (gel filtration) [Sakdapetsiri 2016]
Purification in Streptomyces sp. 9X166: Toyopearl DEAE-650M column chromatography, Toyopearl Q-600C AR column chromatography, and Superdex 200 gel filtration [Sakdapetsiri 2016]
Names used in Streptomyces sp. 9X166: endo-beta-1,3-glucanase [Sakdapetsiri 2016]

Protein in Flavobacterium sp.: studied in [Manners 1973]
Substrates and products in Flavobacterium sp.: (1-3:1-4)-beta-D-glucan + H2O -> ? (lichenan) [Manners 1973]; (1-3:1-4)-beta-D-glucan + H2O -> ? (release of cellobiose as main product) [Manners 1973]; 3-O-beta-D-glucopyranosyl-D-glucopyranose + H2O -> beta-D-glucose + D-glucose (low activity) [Manners 1973]; 3-O-beta-D-glucopyranosyl-D-glucopyranose + H2O -> beta-D-glucose + D-glucose (laminaribiose) [Manners 1973]; beta-glucan + H2O -> ? (from barley) [Manners 1973]; beta-glucan + H2O -> ? (beta-1,3- and beta-1,4-linkages) [Manners 1973]; beta-glucan + H2O -> ? (major product cellobiose) [Manners 1973]; laminarin + H2O -> D-glucose + ? (release of laminarisaccharides with polymerization degree from 1-7) [Manners 1973]; O-carboxymethyl-pachyman + H2O -> ? (release of laminarisaccharides ranging in polymerization degree from 1-7) [Manners 1973]; pachyman + H2O -> ? (release of laminarisaccharides in polymerization degree form 1-7) [Manners 1973]
Specific activity in Flavobacterium sp.: 0.33 µmol/min/mg [Manners 1973]
Localisation in Flavobacterium sp.: extracellular [Manners 1973]
Source tissue in Flavobacterium sp.: culture filtrate [Manners 1973]
Molecular weight in Flavobacterium sp.: 16000 Da (gel filtration) [Manners 1973]
pH optimum in Flavobacterium sp.: 5 [Manners 1973]
Stability in Flavobacterium sp.: very unstable during dilution and dialysis, addition of Ca2+ and bovine serum albumin partly restores activity [Manners 1973]
Purification in Flavobacterium sp.: to homogeneity, continuous-curtain electrophoresis [Manners 1973]
Names used in Flavobacterium sp.: endo-beta-1,3-glucanase [Manners 1973]

Protein in Mizuhopecten yessoensis: studied in [Kovalchuk 2006]
Substrates and products in Mizuhopecten yessoensis: laminarin + H2O -> D-glucose + laminaribiose + ? [Kovalchuk 2006]
Inhibitors (-) in Mizuhopecten yessoensis: 1-ethyl-3(-dimethylaminopropyl)carbodiimide (85% residual activity at 10 mM (pH 5.0)) [Kovalchuk 2006]; diethyl dicarbonate (complete loss of activity at 36 mM (pH 6.0)) [Kovalchuk 2006]; not inhibited by EDTA, p-chloromercuribenzoate, iodoacetamide, N-ethylmaleimide, Ellman's reagent, N-acetylimidazole, tetranitromethane, 2,4-pentanedione, and trinitrobenzolsulfonic acid [Kovalchuk 2006]; N-bromosuccinimide (complete loss of activity at 0.1 mM (pH 4.0)) [Kovalchuk 2006]; propylene oxide (15% residual activity at 6 M (pH 4.0)) [Kovalchuk 2006]
Specific activity in Mizuhopecten yessoensis: 0.095 µmol/min/mg (crude extract) [Kovalchuk 2006]; 6 µmol/min/mg (after 65fold purification) [Kovalchuk 2006]
Molecular weight in Mizuhopecten yessoensis: 36000 Da (SDS-PAGE) [Kovalchuk 2006]; 36900 Da (estimated from amino acid sequence) [Kovalchuk 2006]
pH optimum in Mizuhopecten yessoensis: 4.5 [Kovalchuk 2006]
pH range in Mizuhopecten yessoensis: 4-5 [Kovalchuk 2006]
Temperature optimum in Mizuhopecten yessoensis: 30-45 °C [Kovalchuk 2006]
Thermal stability in Mizuhopecten yessoensis: 45 °C (rapid denaturation occurs above 45°C) [Kovalchuk 2006]
Storage in Mizuhopecten yessoensis: 25°C, 0.05 M sodium acetate buffer at pH 4.5 with 0.25 M sodium chloride, 1 month, no loss of activity [Kovalchuk 2006]; 37°C, 0.05 M sodium acetate buffer at pH 4.5 with 0.25 M sodium chloride, 2 h, complete loss of activity [Kovalchuk 2006]
Purification in Mizuhopecten yessoensis: CM-Sephadex C-50 gel filtration, phenyl-Sepharose CL-4B column chromatography, and Sephadex G-75 gel filtration [Kovalchuk 2006]
Names used in Mizuhopecten yessoensis: endo-1,3-beta-D-glucanase [Kovalchuk 2006]

Protein in Pneumocystis carinii: Eng2 (B3VTS4) (isolated from female Long Evans rats, gene PCEng2) [Villegas 2009]; A0A097PII4 [Kutty 2015]
Function in Pneumocystis carinii: physiological function (PCEng2 plays a significant role in cell wall regulation, the glucan-rich cyst cell wall is essential for cel viability, and regulation of cyst cell wall beta-glucans is a fundamental process during completion of the Pneumocystis life cycle) [Villegas 2009]; physiological function (enzyme is able to digest Pneumocystis cell wall and release major surface glycoprotein) [Kutty 2015]
Localisation in Pneumocystis carinii: cell wall [Villegas 2009]
Source tissue in Pneumocystis carinii: cyst (PCEng2 mRNA expression during the life cycle of Pneumocystis carinii, upregulation in cystic isolates, the protein occurs in both cyst and trophic forms, overview. PCEng2 mRNA expression is largely restricted to cysts and is not pH-responsive) [Villegas 2009]
Post-translational modification in Pneumocystis carinii: proteolytic modification (sequence contains a signal peptide) [Kutty 2015]
Subunits in Pneumocystis carinii: x * 75000, recombinant His6-tagged enzyme, SDS-PAGE [Villegas 2009]; x * 90000, calculated, x * 105000, SDS-PAGE [Kutty 2015]
Molecular weight in Pneumocystis carinii: 75000 Da (x * 75000, recombinant His6-tagged enzyme, SDS-PAGE) [Villegas 2009]; 90000 Da [Kutty 2015]; 105000 Da [Kutty 2015]
Cloning in Pneumocystis carinii: PCEng2, DNA and amino acid sequence determination and analysis, expression of recombinant His6-tagged PCEng2 in Saccharomyces cerevisiae, complementation of Eng2-deleted Saccharomyces cerevisiae strains with restoration of the cell wall separation defect during proliferation [Villegas 2009]; expression in Escherichia coli [Kutty 2015]
Purification in Pneumocystis carinii: recombinant His6-tagged PCEng2 from Saccharomyces cerevisiae by immunoaffinity chromatography and nickel affinity chromatography [Villegas 2009]
Names used in Pneumocystis carinii: beta-1,3-endoglucanase [Villegas 2009]; the enzyme shows similarities to fungal glycosyl hydrolases GH family 81 [Villegas 2009]; PCEng2p [Villegas 2009]; Eng [Kutty 2015]

Protein in Haliotis tuberculata: studied in [Lepagnol-Descamps 1998]
Substrates and products in Haliotis tuberculata: 3-O-beta-D-Glc-D-Glc-D-Glc + H2O -> ? (laminaritriose) [Lepagnol-Descamps 1998]; 3-O-beta-D-Glc-D-Glc-D-Glc-D-Glc + H2O -> ? (laminaritetraose) [Lepagnol-Descamps 1998]; 3-O-beta-D-Glc-D-Glc-D-Glc-D-Glc-D-Glc + H2O -> ? (laminaripentaose) [Lepagnol-Descamps 1998]; 3-O-beta-D-Glc-D-Glc-D-Glc-D-Glc-D-Glc-D-Glc + H2O -> ? (laminarihexaose) [Lepagnol-Descamps 1998]; 3-O-beta-D-Glc-D-Glc-D-Glc-D-Glc-D-Glc-D-Glc-D-Glc + H2O -> ? (laminariheptaose) [Lepagnol-Descamps 1998]; 3-O-beta-D-glucopyranosyl-D-glucopyranose + H2O -> beta-D-glucose + D-glucose (laminaribiose) [Lepagnol-Descamps 1998]; laminarin + H2O -> D-glucose + ? (devoid of debranching activity, depolymerizes the unbranched portions of the beta-(1-3), beta-(1-6)-glucan, down to laminaritriose, retaining the anomeric configuration) [Lepagnol-Descamps 1998]
Specific activity in Haliotis tuberculata: 86.7 µmol/min/mg [Lepagnol-Descamps 1998]
Localisation in Haliotis tuberculata: intracellular [Lepagnol-Descamps 1998]
Source tissue in Haliotis tuberculata: hepatopancreas [Lepagnol-Descamps 1998]
Molecular weight in Haliotis tuberculata: 60000 Da (SDS-PAGE) [Lepagnol-Descamps 1998]
pH optimum in Haliotis tuberculata: 7 [Lepagnol-Descamps 1998]
pH range in Haliotis tuberculata: 5-8 [Lepagnol-Descamps 1998]
Temperature optimum in Haliotis tuberculata: 37 °C [Lepagnol-Descamps 1998]
Thermal stability in Haliotis tuberculata: 45 °C (inactivation above) [Lepagnol-Descamps 1998]
Purification in Haliotis tuberculata: to homogeneity, chromatography steps [Lepagnol-Descamps 1998]
Application in Haliotis tuberculata: analysis (structural analysis of laminarins) [Lepagnol-Descamps 1998]

Protein in Hevea brasiliensis: studied in [Churngchow 1995]
Substrates and products in Hevea brasiliensis: laminarin + H2O -> D-glucose + ? (hydrolysis at highest rates by isoform GI, lower hydrolysis by isoform GII, enzyme requires a long run of contiguous beta-1,3-D-glucosidic linkages, where glucosyl units neither substituted nor branched) [Churngchow 1995]; O-carboxymethyl-pachyman + H2O -> ? (faster hydrolysis by isoform GII than by isoform GI, isoform GII may play a role in response to fungal infection) [Churngchow 1995]
KM in Hevea brasiliensis: for Laminarin (value in mg/ml) [Churngchow 1995]; for Laminarin (1.24, isoform GI) [Churngchow 1995]; for Laminarin (1.33 isoform GII) [Churngchow 1995]
Specific activity in Hevea brasiliensis: 0.01 µmol/min/mg (isoform GII) [Churngchow 1995]; 0.013 µmol/min/mg (isoform GI) [Churngchow 1995]
Source tissue in Hevea brasiliensis: latex (two isoforms, GI and GII) [Churngchow 1995]
Post-translational modification in Hevea brasiliensis: glycoprotein (isoform GII, glycosylated with glucose and/or mannose residues) [Churngchow 1995]
Subunits in Hevea brasiliensis: monomer (1 * 32000, isoform GI, SDS-PAGE, gel filtration) [Churngchow 1995]; monomer (1 * 35000, isoform GII, SDS-PAGE, gel filtration) [Churngchow 1995]
Molecular weight in Hevea brasiliensis: 32000 Da (isoform GI, SDS-PAGE, gel filtration) [Churngchow 1995]; 35000 Da (isoform GII, SDS-PAGE, gel filtration) [Churngchow 1995]
pH optimum in Hevea brasiliensis: 4.5 (isoform GI) [Churngchow 1995]; 5 (isoform GII) [Churngchow 1995]
Thermal stability in Hevea brasiliensis: 60 °C (stable up to, rapid inactivation above) [Churngchow 1995]
Purification in Hevea brasiliensis: to homogeneity, 2step chromatography [Churngchow 1995]

Protein in Zobellia galactanivorans: lamA (G0L5X4) (gene Zobellia_2431) [Labourel 2014]
Natural substrates and products in Zobellia galactanivorans: laminarin + H2O -> ? [Labourel 2014]
Substrates and products in Zobellia galactanivorans: Glc-beta-(1->4)-Glc-beta-(1->3)-Glc-beta-(1->4)-Glc + H2O -> D-glucose + Glc-beta-(1->4)-Glc-beta-(1->3)-Glc (product: containing one beta-1,4-linkage separated by one beta-1,3-linkage, i.e. G4G3G, which is not further degraded) [Labourel 2014]; laminarin + H2O -> ? (the wild-type enzyme displays a bent topology adapted to the binding of helical-shaped laminarin) [Labourel 2014]; laminaritriose + H2O -> D-glucose + laminaribiose (the smallest oligosaccharide that can be degraded by the enzyme) [Labourel 2014]; the enzyme specifically cleaves beta-1,4-linkages next to beta-1,3-linkages and is active on linear 1,3-beta-D-glucans with 3-6 monomers and on a glucan tetrasaccharide containing two beta-1,4-linkages separated by one beta-1,3-linkage. The activity towards beta-1,4-linkages is much lower than towards beta-1,3-linkages. Enzyme-substrate complex structure analysis using wild-type and mutant enzymes with glucan oligomers, binding structure and substrate recognition, overview [Labourel 2014]
Function in Zobellia galactanivorans: evolution (the enzyme belongs to the glycohydrolase family GH16) [Labourel 2014]; involvement of Glu269 in the catalytic machinery of the enzyme [Labourel 2014]
Variants in Zobellia galactanivorans: E269S (site-directed mutagenesis, nucleophile replacement, inactive mutant) [Labourel 2014]
pH optimum in Zobellia galactanivorans: 8.5 (assay at) [Labourel 2014]
Temperature optimum in Zobellia galactanivorans: 37-40 °C (assay at) [Labourel 2014]
Crystal structure in Zobellia galactanivorans: purified recombinant His-tagged wild-type and mutant enzymes, hanging drop vapour diffusion method, mixing of 0.002 ml of 10 mg/ml protein with 0.002 ml reservoir solution containing 24% PEG 3350 and 100 mM sodium citrate, pH 5.2, 4°C, crystals of enzyme mutant E269S in complex with laminarin oligosaccharides are obtained from 0.002 ml of 13.3 mg/ml protein and 5 mM of purified hexasaccharides,with 0.001 ml of reservoir solution containing 100 mM sodium malonate, imidazole, and boric acid (MIB-buffer), pH 4.0, and 19% of PEG 1500 in hanging drops at 20°C. Single crystals of mutant E269S in complex with MLG trisaccharides are obtained from mixing 0.002 ml 11.7 mg/ml of protein, 0.04% w/v of MLG degradation products with 0.001 ml of reservoir solution containing 100 mM MIB buffer, pH 4.0, 17% of PEG 1500, and 10% of glycerol in hanging drops at 12°C, X-ray diffraction structure determination and analysis at 1.13-1.45 A resolution, molecular replacement method [Labourel 2014]
Cloning in Zobellia galactanivorans: gene Zobellia_2431, DNA and amino acid sequence determination and analysis, expression of His-tagged wild-type and mutant enzymes in Escherichia coli strain BL21(DE3) [Labourel 2014]
Purification in Zobellia galactanivorans: recombinant His-tagged wild-type and mutant enzymes from Escherichia coli strain BL21(DE3) by nickel affinity chromatography, ultrafiltration, and gel filtration [Labourel 2014]
Names used in Zobellia galactanivorans: beta-glucanase [Labourel 2014]; LamA [Labourel 2014]; laminarinase [Labourel 2014]; ZgLamA [Labourel 2014]

Protein in Pseudomonas aeruginosa: A0A223GEG1 [Yi 2018]
Substrates and products in Pseudomonas aeruginosa: curdlan + H2O -> ? (100% activity. When curdlan is used as the substrate, hydrolysis products mainly range from glucose to tetrasaccharide) [Yi 2018]; laminarin + H2O -> ? (72.2% activity compared to curdlan. When laminarin is used as the substrate, major products are a series of beta-1,3-oligosaccharides with degree of polymerization from 1 to 5) [Yi 2018]; the enzyme does not display activity towards agarose, pachyman, Zymosan A, barley beta-glucan, and (carboxymethyl)cellulose [Yi 2018]
Metals and ions in Pseudomonas aeruginosa: not influenced by metal ions [Yi 2018]
Subunits in Pseudomonas aeruginosa: monomer (1 * 79300, calculated from amino acid sequence) [Yi 2018]; monomer (1 * 86900, SDS-PAGE) [Yi 2018]
Molecular weight in Pseudomonas aeruginosa: 83400 Da (gel filtration) [Yi 2018]
pH optimum in Pseudomonas aeruginosa: 5.5 [Yi 2018]
Temperature optimum in Pseudomonas aeruginosa: 45 °C [Yi 2018]
pI in Pseudomonas aeruginosa: 5.7 (calculated from amino acid sequence) [Yi 2018]
pH stability in Pseudomonas aeruginosa: 4-8 (the enzyme retains more than 80% of its maximal activity after incubation at 30°C within pH 4.0-8.0 for 30 min) [Yi 2018]
Thermal stability in Pseudomonas aeruginosa: 40-50 °C (the enzyme is almost completely inactivated at 50°C after 30 min. The half-lives of the enzyme at 40, 45, and 50°C are determined to be 872, 83 and 7 min, respectively) [Yi 2018]
Cloning in Pseudomonas aeruginosa: expressed in Escherichia coli BL21(DE3) cells [Yi 2018]
Purification in Pseudomonas aeruginosa: Ni-NTA column chromatography [Yi 2018]
Names used in Pseudomonas aeruginosa: Bglu50A [Yi 2018]; endo-beta-1,3-D-glucanase [Yi 2018]; endo-type beta-1,3-glucanase [Yi 2018]

Protein in Musa acuminata: banana [Peumans 2000]; studied in [Receveur-Brechot 2006]
Reaction and mechanism in Musa acuminata: laminariheptaose + 3 H2O = laminaritriose + 2 laminaribiose (E94 reacts as nucleophile, E236 as proton donor) [Receveur-Brechot 2006]
Natural substrates and products in Musa acuminata: polysaccharide + H2O -> ethanol-soluble sugar + ? (crude fraction from unripe bananas, not active in polysaccharide fraction from ripe bananas, possible involvement in ripening and/or softening process) [Peumans 2000]
Substrates and products in Musa acuminata: azurine-crosslinked beta-1,3-glucan + H2O -> ? (AZCL-pachyman) [Peumans 2000]; azurine-crosslinked beta-1,3:1,4-glucan + H2O -> ? (AZCL-barley-beta-glucan, 100fold less active than on AZCL-pachyman) [Peumans 2000]; pustulan + H2O -> ? (enzyme can also cleave beta-1,6 glucans) [Receveur-Brechot 2006]
Source tissue in Musa acuminata: fruit [Peumans 2000, Receveur-Brechot 2006]
Subunits in Musa acuminata: dimer (2 * 30000, non-reducing PAGE) [Peumans 2000]; monomer (1 * 30000, gel filtration, SDS-PAGE) [Peumans 2000]
Molecular weight in Musa acuminata: 30000 Da (gel filtration, SDS-PAGE) [Peumans 2000]
pH optimum in Musa acuminata: 4.5 [Peumans 2000]
Thermal stability in Musa acuminata: 70 °C (stable up to) [Peumans 2000]
Crystal structure in Musa acuminata: enzyme possesses the eightfold beta/alpha architecture typical for family 17 glycoside hydrolases [Receveur-Brechot 2006]
Purification in Musa acuminata: to homogeneity, 6step chromatography [Peumans 2000]
Application in Musa acuminata: medicine (allergenic properties of enzyme are due to IgE-binding epitopes on its surface) [Receveur-Brechot 2006]
Names used in Musa acuminata: Ban-Gluc [Receveur-Brechot 2006]

Protein in Agaricus bisporus: enzyme synthesis induced by culturing on media containing Agaricus bisporus fruiting body cell walls and fructose [Galan 1999]
Substrates and products in Agaricus bisporus: laminarin + H2O -> D-glucose + ? (best substrate, specific for for 1,3-beta-glucans in which 1,6-beta-linkages are present) [Galan 1999]; pustulan + H2O -> ? (beta-1,6-glucan, low activity) [Galan 1999]
Inhibitors (-) in Agaricus bisporus: Hg2+ (52% inhibition for laminarin, 62% inhibition for pustulan) [Galan 1999]; iodoacetamide (slight inhibition) [Galan 1999]; KMnO4 (55% inhibition for laminarin, 85% inhibition for pustulan) [Galan 1999]
KM in Agaricus bisporus: for Laminarin (value in mg/ml) [Galan 1999]; for Laminarin (0.35) [Galan 1999]; for pustulan (value in mg/ml: 0.07) [Galan 1999]
Specific activity in Agaricus bisporus: 66.4 µmol/min/mg [Galan 1999]
Localisation in Agaricus bisporus: extracellular [Galan 1999]
Source tissue in Agaricus bisporus: culture filtrate [Galan 1999]
Post-translational modification in Agaricus bisporus: glycoprotein [Galan 1999]
Molecular weight in Agaricus bisporus: 32000-33700 Da (native PAGE, SDS-PAGE, MALDI-MS) [Galan 1999]
pH optimum in Agaricus bisporus: 4.5 [Galan 1999]
Temperature optimum in Agaricus bisporus: 45 °C [Galan 1999]
Purification in Agaricus bisporus: to homogeneity, gel filtration, preparative PAGE [Galan 1999]

Protein in Citrus aurantiifolia: mexican lime [Carrasco 1983]
Substrates and products in Citrus aurantiifolia: beta-glucan + H2O -> ? (from yeast cell wall) [Carrasco 1983]; laminarin + H2O -> D-glucose + ? (soluble laminarin, no glucose release) [Carrasco 1983]; pachyman + H2O -> ? [Carrasco 1983]
Metals and ions in Citrus aurantiifolia: Ca2+ (3fold activation at 50 mM) [Carrasco 1983]; Mg2+ (replaces activation by Ca2+) [Carrasco 1983]
KM in Citrus aurantiifolia: for Laminarin (value in mg/ml) [Carrasco 1983]; for Laminarin (2.1 at 23°C) [Carrasco 1983]; for Laminarin (3.7 at 37°C) [Carrasco 1983]; for Laminarin (1.6 at 18°C) [Carrasco 1983]
Source tissue in Citrus aurantiifolia: bark [Carrasco 1983]; leaf [Carrasco 1983]
Molecular weight in Citrus aurantiifolia: 12000 Da (gel filtration) [Carrasco 1983]
pH optimum in Citrus aurantiifolia: 5 [Carrasco 1983]
pH range in Citrus aurantiifolia: 3.6-6.1 (50% activity at pH 3.6 and pH 6.1) [Carrasco 1983]
Purification in Citrus aurantiifolia: partial [Carrasco 1983]
Names used in Citrus aurantiifolia: 1,3-beta-glucan hydrolase [Carrasco 1983]

Protein in Rhizopus sp.: studied in [Nagasaki 1974]
Natural substrates and products in Rhizopus sp.: cell wall glucan + H2O -> reducing sugar + ? (living yeast cells) [Nagasaki 1974]
Substrates and products in Rhizopus sp.: beta-glucan + H2O -> ? (from yeast) [Nagasaki 1974]; beta-glucan + H2O -> ? (rapid reduction up to 60% on the turbidity of substrate suspension, slow and very little release of glucose and reducing sugars) [Nagasaki 1974]; laminarin + H2O -> D-glucose + ? (action of enzyme requires oligomers with glucose units more than 9) [Nagasaki 1974]
Metals and ions in Rhizopus sp.: K3Fe(CN)6 (activation on hydrolysis of laminarin, not on lytic activity of living yeast cells) [Nagasaki 1974]
Inhibitors (-) in Rhizopus sp.: 4-chloromercuribenzoate (slight inhibition on laminarin hydrolysis, strong inhibition on disruption of living cells) [Nagasaki 1974]; AgNO3 (inhibition on both laminarin hydrolysis and disruption of living yeast cells) [Nagasaki 1974]; Hg2+ (inhibition on both laminarin hydrolysis and disruption of living yeast cells) [Nagasaki 1974]; KMnO4 (nearly complete inhibition of laminarin hydrolysis and disruption of living yeast cells) [Nagasaki 1974]; Mg2+ (inhibition on hydrolysis of laminarin, not on disruption of living yeast cells) [Nagasaki 1974]; Mn2+ (slight inhibition in hydrolysis of laminarin, not on disruption of living yeast cells) [Nagasaki 1974]; Pb2+ (inhibition on hydrolysis of laminarin, only slight inhibition in disruption of living yeast cells) [Nagasaki 1974]
Localisation in Rhizopus sp.: extracellular [Nagasaki 1974]
Source tissue in Rhizopus sp.: culture filtrate [Nagasaki 1974]
Purification in Rhizopus sp.: in crystalline form [Nagasaki 1974]
Names used in Rhizopus sp.: endo-beta-1,3-glucanase [Nagasaki 1974]

Protein in Agaricus brasiliensis: strain ATCC 76739 [Shu 2006]
Substrates and products in Agaricus brasiliensis: barley glucan + H2O -> ? (8% activity compared to laminarin) [Shu 2006]; laminarin + H2O -> D-glucose + ? (100% activity) [Shu 2006]; no activity towards chitosan, lichenan, carboxymethylcellulose, amylose, and p-nitrophenyl beta-D-glucopyranoside [Shu 2006]; oat glucan + H2O -> ? (15% activity compared to laminarin) [Shu 2006]; pustulan + H2O -> ? (4% activity compared to laminarin) [Shu 2006]
Metals and ions in Agaricus brasiliensis: Hg2+ (42% residual activity at 1 mM HgCl2) [Shu 2006]
Specific activity in Agaricus brasiliensis: 3.69 µmol/min/mg (culture filtrate, at 50°C) [Shu 2006]; 48.5 µmol/min/mg (after 13.1fold purification, at 50°C) [Shu 2006]
Molecular weight in Agaricus brasiliensis: 33000 Da (SDS-PAGE) [Shu 2006]
pH optimum in Agaricus brasiliensis: 4.5 [Shu 2006]
Temperature optimum in Agaricus brasiliensis: 45 °C [Shu 2006]
pH stability in Agaricus brasiliensis: 3.5-6 [Shu 2006]
Thermal stability in Agaricus brasiliensis: 50 °C (thermostable up to 50°C) [Shu 2006]; 55 °C (exhibits a half-life of 30 min at 55°C) [Shu 2006]
Purification in Agaricus brasiliensis: ammonium sulfate precipitation and DEAE-Sepharose column chromatography [Shu 2006]
Names used in Agaricus brasiliensis: endo-beta-1,3-glucanase [Shu 2006]

Protein in Gecarcoidea natalis: studied in [Allardyce 2008]
Substrates and products in Gecarcoidea natalis: laminarin + H2O -> D-glucose + laminarioligosaccharides [Allardyce 2008]; laminarinase mainly hydrolyses beta?1,3-glycosidic bonds, with negligible activity towards beta-1,4-glycosidic bonds [Allardyce 2008]
Specific activity in Gecarcoidea natalis: 0.096 µmol/min/mg (homogenate) [Allardyce 2008]; 0.252 µmol/min/mg (after DEAE anion exchange chromatography) [Allardyce 2008]; 0.945 µmol/min/mg (after HIC chromatography) [Allardyce 2008]; 7.8 µmol/min/mg (after gel filtration chromatography) [Allardyce 2008]
Source tissue in Gecarcoidea natalis: midgut [Allardyce 2008]
Subunits in Gecarcoidea natalis: 41000 SDS-PAGE, 71000 gel filtration chromatography, lamarinase is a dimer or contains a laminarin-binding domain, which is in similar size to the catalytic compound [Allardyce 2008]
Molecular weight in Gecarcoidea natalis: 41000 Da (SDS-PAGE) [Allardyce 2008]; 71000 Da (gel filtration chromatography) [Allardyce 2008]
pH optimum in Gecarcoidea natalis: 7 [Allardyce 2008]
pH range in Gecarcoidea natalis: 5.5-8 [Allardyce 2008]
pH stability in Gecarcoidea natalis: 5.5-8 [Allardyce 2008]
Purification in Gecarcoidea natalis: precipitation, a combination of anion exchange, hydrophobic interaction and gel filtration chromatography, all chromatography is carried out at 4°C [Allardyce 2008]
Names used in Gecarcoidea natalis: endo-1,3-beta-glucanase [Allardyce 2008]; laminarinase [Allardyce 2008]

Protein in Streptomyces sioyaensis: Q9L816 [Hong 2002, Hong 2008]
Substrates and products in Streptomyces sioyaensis: curdlan + H2O -> ? [Hong 2002]; laminarin + H2O -> ? [Hong 2002]; lichenan + H2O -> ? [Hong 2002]; no substrates : cellulose, xylan, amylose, starch, beta-cyclodextrin [Hong 2002]; pachyman + H2O -> ? [Hong 2002]; zymosan A + H2O -> ? [Hong 2002]
Variants in Streptomyces sioyaensis: C-terminally truncated enzyme without carbohydrate-binding module, about 40% reduction of activity [Hong 2002]
Subunits in Streptomyces sioyaensis: x * 49000, deduced from gene sequence [Hong 2002]; enzyme has two functional domain, N-terminal part has enzymic activity, C-terminal part is a putative carbohydrate-binding module [Hong 2002]
Molecular weight in Streptomyces sioyaensis: 49000 Da (x * 49000, deduced from gene sequence) [Hong 2002]
pH optimum in Streptomyces sioyaensis: 5.5 [Hong 2002]
Temperature optimum in Streptomyces sioyaensis: 75 °C [Hong 2002]
Thermal stability in Streptomyces sioyaensis: 70 °C (70 min, 50% residual activity) [Hong 2002]
Crystal structure in Streptomyces sioyaensis: catalytic domain, to 1.5 A resolution. The overall structure contains two antiparallel six- and seven-stranded beta-sheets stacked in a beta-sandwich jelly-roll motif. The active-site cleft of the enzyme shows the closure of one end primarily caused by two protruding loop insertions and two key residues, Y38 and Y134 [Hong 2008]
Cloning in Streptomyces sioyaensis: expression in Escherichia coli [Hong 2008]

Protein in Musa x paradisiaca: different cultivars Rasthali, Kanthali, and Monthan [Roy Choudhury 2009]
Substrates and products in Musa x paradisiaca: beta-glucan + H2O -> ? (from cell wall polysaccharide extracts of fruits or from barley, activites and substrate specificities of enzymes from different cultivars, overview) [Roy Choudhury 2009]; laminarin + H2O -> ? [Roy Choudhury 2009]; pachyman + H2O -> ? [Roy Choudhury 2009]
Specific activity in Musa x paradisiaca: 0.0025-0.015 µmol/min/mg (activites of purified recombinant enzymes from different cultivars, overview) [Roy Choudhury 2009]
Expression in Musa x paradisiaca: ethylene treatment differentially stimulates beta-1,3 glucanase expression in the three banana cultivars, overview. Noinduction incv. Monthan, slight induction in cv. Kanthali, promninent induction in cv. Rasthali [Roy Choudhury 2009]
Source tissue in Musa x paradisiaca: fruit (cultivar differences in beta-1,3 glucanase gene expression, glucanase activity and fruit pulp softening rates during fruit ripening in three naturally occurring banana cultivars. Low enzyme expressiong during fruit ripening) [Roy Choudhury 2009]
Subunits in Musa x paradisiaca: x * 37000, recombinant His-tagged enzyme, SDS-PAGE [Roy Choudhury 2009]
Molecular weight in Musa x paradisiaca: 37000 Da (x * 37000, recombinant His-tagged enzyme, SDS-PAGE) [Roy Choudhury 2009]
pH optimum in Musa x paradisiaca: 4.8 (assay at) [Roy Choudhury 2009]
Temperature optimum in Musa x paradisiaca: 50 °C (assay at) [Roy Choudhury 2009]
Thermal stability in Musa x paradisiaca: 50-65 °C (purified recombinant enzyme, 30 min, stable) [Roy Choudhury 2009]; 70 °C (purified recombinant enzyme, 10 min, partly loss of activity) [Roy Choudhury 2009]
Cloning in Musa x paradisiaca: cloning from cultivars Rasthali, Kanthali, and Monthan, DNA and amino acid sequence determination and analysis, expression of His-tagged enzymes in Escherichia coli strain M15 [Roy Choudhury 2009]
Purification in Musa x paradisiaca: recombinant His-tagged enzymes from Escherichia coli strain M15 by nickel affinity chromatography [Roy Choudhury 2009]
Names used in Musa x paradisiaca: beta-1,3 glucanase [Roy Choudhury 2009]

References:
[Peumans 2000] Peumans, W.J.; Barre, A.; Derycke, V.; Rouge, P.; Zhang, W.; May, G.D.; Delcour, J.A.; Van Leuven, F.; Van Damme, E.J.M. Purification, characterization and structural analysis of an abundant beta-1,3-glucanase from banana fruit (2000), Eur. J. Biochem., 267, 1188-1195.
[Galan 1999] Galan, B.; Mendoza, C.G.; Calonje, M.; Novaes-Ledieu, M. Production, purification, and properties of an endo-1,3-beta-glucanase from Basidiomycete Agaricus bisporus (1999), Curr. Microbiol., 38, 190-193.
[Lepagnol-Descamps 1998] Lepagnol-Descamps,V.; Richard, C.; Lahaye, M.; Potin, P.; Yvin, J.C.; Kloareg, B. Purification and determination of the action pattern of Haliotis tuberculata laminarinase (1998), Carbohydr. Res., 310, 283-289.
[Churngchow 1995] Churngchow, N.; Suntaro, A.; Wititsuwannnakul, R. beta-1,3-Glucanase isoenzymes from the latex of Hevea brasiliensis (1995), Phytochemistry, 39, 505-509.
[Carrasco 1983] Carrasco, P.; Beltran, J.P.; Pereto, J.G.; Granell, A. 1,3-beta-Glucan hydrolase from citrus (1983), Phytochemistry, 22, 2699-2701.
[Nagasaki 1974] Nagasaki, S.; Fukuyama, J.; Yamamoto, S.; Kobayashi, R. Enzymatic and structural properties of crystalline yeast cell lytic enzyme from a species of fungi imperfecti (1974), Agric. Biol. Chem., 38, 349-357.
[Manners 1973] Manners, D.J.; Wilson, G. Studies on beta-glucanases. Some properties of a bacterial endo-beta-(1-3)-glucanase system (1973), Biochem. J., 135, 11-18.
[Hong 2002] Hong, T.Y.; Cheng, C.W.; Huang, J.W.; Meng, M. Isolation and biochemical characterization of an endo-1,3-beta-glucanase from Streptomyces sioyaensis containing a C-terminal family 6 carbohydrate-binding module that binds to 1,3-beta-glucan (2002), Microbiology, 148, 1151-1159.
[Receveur-Brechot 2006] Receveur-Brechot, V.; Czjzek, M.; Barre, A.; Roussel, A.; Peumans, W.J.; Van Damme, E.J.; Rouge, P. Crystal structure at 1.45-A resolution of the major allergen endo-beta-1,3-glucanase of banana as a molecular basis for the latex-fruit syndrome (2006), Proteins, 63, 235-242.
[Kovalchuk 2006] Kovalchuk, S.N.; Sundukova, E.V.; Kusaykin, M.I.; Guzev, K.V.; Anastiuk, S.D.; Likhatskaya, G.N.; Trifonov, E.V.; Nurminski, E.A.; Kozhemyako, V.B.; Zvyagintseva, T.N.; Rasskazov, V.A. Purification, cDNA cloning and homology modeling of endo-1,3-beta-D-glucanase from scallop Mizuhopecten yessoensis (2006), Comp. Biochem. Physiol. B, 143B, 473-485.
[Shu 2006] Shu, C.; Xu, C.; Lin, E. Production, purification and partial characterization of a novel endo-beta-1,3-glucanase from Agaricus brasiliensis (2006), Process Biochem., 41, 1229-1233.
[Allardyce 2008] Allardyce, B.J.; Linton, S.M. Purification and characterisation of endo-beta-1,4-glucanase and laminarinase enzymes from the gecarcinid land crab Gecarcoidea natalis and the aquatic crayfish Cherax destructor (2008), J. Exp. Biol., 211, 2275-2287.
[Hong 2008] Hong, T.Y.; Hsiao, Y.Y.; Meng, M.; Li, T.T. The 1.5 A structure of endo-1,3-beta-glucanase from Streptomyces sioyaensis: evolution of the active-site structure for 1,3-beta-glucan-binding specificity and hydrolysis (2008), Acta Crystallogr. Sect. D, 64, 964-970.
[Villegas 2009] Villegas, L.R.; Kottom, T.J.; Limper, A.H. Characterization of PCEng2 a beta-1,3-endoglucanase homologue in Pneumocystis carinii with activity in cell wall regulation (2009), Am. J. Respir. Cell Mol. Biol., 43, 192-200.
[Roy Choudhury 2009] Roy Choudhury, S.; Roy, S.; Sengupta, D.N. Characterization of cultivar differences in beta-1,3 glucanase gene expression, glucanase activity and fruit pulp softening rates during fruit ripening in three naturally occurring banana cultivars (2009), Plant Cell Rep., 28, 1641-1653.
[Labourel 2014] Labourel, A.; Jam, M.; Jeudy, A.; Hehemann, J.H.; Czjzek, M.; Michel, G. The beta-glucanase ZgLamA from Zobellia galactanivorans evolved a bent active site adapted for efficient degradation of algal laminarin (2014), J. Biol. Chem., 289, 2027-2042.
[Kutty 2015] Kutty, G.; Davis, A.; Ma, L.; Taubenberger, J.; Kovacs, J. Pneumocystis encodes a functional endo-beta-1,3-glucanase that is expressed exclusively in cysts (2015), J. Infect. Dis., 211, 719-728.
[Yi 2018] Yi, P.; Yan, Q.; Jiang, Z.; Wang, L. A first glycoside hydrolase family 50 endo-beta-1,3-D-glucanase from Pseudomonas aeruginosa (2018), Enzyme Microb. Technol., 108, 34-41 .
[Sakdapetsiri 2016] Sakdapetsiri, C.; Fukuta, Y.; Aramsirirujiwet, Y.; Shirasaka, N.; Kitpreechavanich, V. Antagonistic activity of endo-beta-1,3-glucanase from a novel isolate, Streptomyces sp. 9X166, against black rot in orchids (2016), J. Basic Microbiol., 56, 469-479 .